Type: protein
Organism: Homo sapiens

Curated causal relations that act on it:
- SMO (Protein smoothened) up-regulates [this protein] by binding.
  Evidence (PMID 16885213; Homo sapiens): Consistent with its predicted topology, smo couples to a specific family of inhibitory g protein (gis) to regulate hh signaling.
  Evidence (PMID 23074268; Homo sapiens): Consistent with its predicted topology, smo couples to a specific family of inhibitory g protein (gis) to regulate hh signaling.

Regulated entity: GNB2
Identifier: P62879
Protein name: Guanine nucleotide-binding protein G(I)/G(S)/G(T) subunit beta-2